Organism: Escherichia coli K-12 MG1655
General function: plasma membrane

Gene Ontology
Function: integral component of membrane; plasma membrane

Protein: Inner membrane protein YdcZ (ydcZ, b1447, UniProt P76111)